Text mining of the figure suggests these Homo sapiens genes: ARC, NOL3, OTC, WDTC1, ATP8A2, APOBEC3G, ARMC1

Caption: Schematic representation of the ADI pathway (A) and the ADI gene cluster (B) in Lb. brevis. ArcD/E, l-arginine/l-ornithine exchangers ArcD or ArcE encoded by genes arcD and arcE, respectively; ADI, arginine deiminase encoded by arcA; OTC, ornithine transcarbamylase encoded by arcB; CK, carbamate kinase encoded by arcC; 2CS, two-component regulatory system. Boxed genes represent putative operon structures taken from the DOOR2.0 database (). Filled triangles point to cre sites found in the RegPrecise 3.0 database ().
Paper: Arginine and Citrulline Catabolic Pathways Encoded by the arc Gene Cluster of Lactobacillus brevis ATCC 367. Maria Majsnerowska, et al. J Bacteriol. 2018 Jul 15;200(14):e00182-18. PMC6018368, F1
Pathway figure: Schematic representation of the ADI pathway (A) and the ADI gene cluster (B) in Lb
